Reaction: (R)-pantothenate (MNXM1371612) [side 1] + Na(+) (MNXM27) [side 1] = (R)-pantothenate (MNXM1371612) [side 2] + Na(+) (MNXM27) [side 2]
Mass and charge balanced. Transport between compartments.

The same reaction in each source database:
- BiGG: Sodium [cytosol] + (R)-Pantothenate [cytosol] = Sodium [extracellular] + (R)-Pantothenate [extracellular]
- BiGG: Sodium [cytosol] + (R)-Pantothenate [cytosol] = Sodium [periplasm] + (R)-Pantothenate [periplasm]
- MetaCyc: Na+ [outside] + (R)-pantothenate [outside] <=> Na+ [inside] + (R)-pantothenate [inside]
- Rhea: (R)-pantothenate(in) + Na(+)(in) = (R)-pantothenate(out) + Na(+)(out)
- ModelSEED: PAN [outside] + Na+ [outside] = PAN [inside] + Na+ [inside]
- VMH: Sodium [extracellular] + (R)-Pantothenate [extracellular] => Sodium [cytosol] + (R)-Pantothenate [cytosol]
- VMH: Sodium [periplasm] + (R)-Pantothenate [periplasm] => Sodium [cytosol] + (R)-Pantothenate [cytosol]

Names: Pantothenate sodium symporter; Pantothenate sodium symporter (periplasm); pantothenate:Na+ symport; TRANS-RXN-117.cp; PNTOt4

Source identifiers: BiGG PNTOt4, BiGG PNTOt4pp, MetaCyc TRANS-RXN-117, Rhea 29927, ModelSEED rxn09165, ModelSEED rxn10180, VMH PNTOt4, VMH PNTOt4pp, VMH r0974
MetaNetX MNXR103054
